Curated chemical-gene interactions, Comparative Toxicogenomics Database
Organism: Homo sapiens

The compound results in increased activity of protein:
- TXNRD1, TXNRD2 (PMID 19486940)

The compound affects the oxidation of protein:
- TXNRD1 (PMID 19486940)

The compound results in increased expression of mRNA:
- TXNRD1 (PMID 19486940)

Interactions in context:
- the compound promotes the reaction [Auranofin results in increased oxidation of TXNRD1 protein] (PMID 19486940)

Effects on cell and tissue processes:
- the compound results in decreased cell population proliferation, in Lung, Cell Line, Tumor (PMID 19486940)
- the compound results in decreased cell population proliferation, in Ovary, Cell Line, Tumor (PMID 19486940)
- [Auranofin co-treated with the compound] results in increased response to oxidative stress, in Ovary, Cell Line, Tumor (PMID 19486940)

Compound: potassium tellurate(IV) (MeSH C026899)
